Peroxisomal carnitine O-octanoyltransferase (CROT, UniProt Q9UKG9)

Organism: Homo sapiens
EC: 2.3.1.137

Reactions catalysed
Lauroyl-CoA => Coenzyme A + Dodecanoic acid

Function
Beta-oxidation of fatty acids. The highest activity concerns the C6 to C10 chain length substrate. Converts the end product of pristanic acid beta oxidation, 4,8-dimethylnonanoyl-CoA, to its corresponding carnitine ester.